# Anisomycin
KEGG compound C11281

[Properties]
* Formula: C14H19NO4
* Exact mass: 265.1314
* Mol weight: 265.305

[Cross-references]
* CAS: 22862-76-6
* PubChem: 13458
* ChEBI: 338412
* PDB-CCD: ANM[PDBj]
* NIKKAJI: J60.442I
